A lipid-related gene of Saccharomyces cerevisiae S288c (LIPID MAPS Proteome Database).

EC Number: 2.7.11.2
Catalytic Activity: ATP + [pyruvate dehydrogenase (acetyl- transferring)] = ADP + [pyruvate dehydrogenase (acetyl- transferring)] phosphate.
Function: Inhibits the mitochondrial pyruvate dehydrogenase complex by phosphorylation of the E1 alpha subunit (PDA1), thus contributing to the regulation of glucose metabolism. Also involved in telomere maintenance. {ECO:0000269 PubMed:15161972, ECO:0000269 PubMed:16643908, ECO:0000269 PubMed:18180296}.
Similarity: Belongs to the PDK/BCKDK protein kinase family
Similarity: Belongs to the PDK/BCKDK protein kinase family. {ECO:0000305}.
Similarity: Contains 1 histidine kinase domain
Similarity: Contains 1 histidine kinase domain. {ECO:0000255 PROSITE-ProRule:PRU00107}.
Subcellular Location: Mitochondrion matrix {ECO:0000269 PubMed:14562095, ECO:0000269 PubMed:16643908, ECO:0000269 PubMed:18180296}.
Subunit: Interacts with PKP2
Subunit: Interacts with PKP2. {ECO:0000269 PubMed:18180296}.
GO function: ATP binding (IEA); protein kinase activity (IDA); protein serine/threonine kinase activity (IEA); pyruvate dehydrogenase (acetyl-transferring) kinase activity (IMP)
GO process: carbon utilization (IGI); glucose metabolic process (IEA); peptidyl-serine phosphorylation (IMP); protein phosphorylation (IMP)
GO component: mitochondrion (IDA)
Domains: Branched-chain alpha-ketoacid dehydrogenase kinase/Pyruvate dehydrogenase kinase, N-terminal; Histidine kinase-like ATPase, C-terminal domain; Signal transduction histidine kinase, core; Signal transduction histidine kinase-related protein, C-terminal

This is PKP1, Pkp1p (Saccharomyces cerevisiae S288c).